Published model iRS1563: alpha-Linolenic acid metabolism
Organism: Zea mays
23 reactions and 31 genes.
The model file names no subsystems; reactions are grouped by the subsystem or pathway that their identifiers have in BiGG, VMH, KEGG or MetaCyc, so a group may be only a fragment of its pathway.

reaction | equation | compartment | EC | gene rule | PMID
8-[(1R,2R)-3-oxo-2-{(Z)-pent-2-enyl}cyclopentyl]octanoate:NADP+ 4-oxidoreductase | NADP+ + 8-[(1R,2R)-3-Oxo-2-{(Z)-pent-2-enyl}cyclopentyl]octanoate <=> NADPH + H+ + 12-OPDA | cytoplasm | - | LOC100282545 [GRMZM2G060886] and LOC100383478 [GRMZM2G170400] and LOC103651303 [GRMZM2G122296] | -
(9Z)-(13S)-12,13-Epoxyoctadeca-9,11,15-trienoate isomerase | (9Z,15Z)-(13S)-12,13-Epoxyoctadeca-9,11,15-trienoic acid <=> 12-OPDA | cytoplasm | - | LOC100192850 [GRMZM2G024738] and GRMZM2G025031 and GRMZM2G377609 and GRMZM2G046468 | -
rxn07650 | H2O + H+ + Phosphatidylcholine => 2-Acyl-sn-glycero-3-phosphocholine + (9Z,12Z,15Z)-Octadecatrienoic acid | cytoplasm | - | LOC542592 [GRMZM2G073725] | -
rxn07651 | Oxygen + Hydrogen-donor + (9Z,12Z,15Z)-Octadecatrienoic acid <=> 2 H2O + Hydrogen-acceptor + Stearidonic acid | cytoplasm | - | LOC100282748 [GRMZM2G130440] | -
rxn07654 | Oxygen + (9Z,12Z,15Z)-Octadecatrienoic acid => 9(S)-HPOT | cytoplasm | - | (LOC100279909 [GRMZM2G163544] and LOC103648573 [GRMZM2G362362]) or LOC100279909 [GRMZM2G163544] | -
rxn07655 | 9(S)-HPOT => H2O + 9,10-EOT | cytoplasm | - | LOC100502333 [GRMZM2G001297] | -
rxn07658 | 9(S)-HPOT => 9-Oxononanoic acid + 3,6-Nonadienal | cytoplasm | - | LOC100382372 [GRMZM2G052630] and LOC100217040 [GRMZM2G381051] | -
rxn07659 | Oxygen + (9Z,12Z,15Z)-Octadecatrienoic acid => 13(S)-HPOT | cytoplasm | - | GRMZM2G043762 | -
(9Z,11E,14Z)-(13S)-hydroperoxyoctadeca-9,11,14-trienoate 12,13-hydro-lyase | 13(S)-HPOT => H2O + (9Z,15Z)-(13S)-12,13-Epoxyoctadeca-9,11,15-trienoic acid | cytoplasm | - | LOC103635008 [GRMZM2G075161] | -
rxn07660 | 13(S)-HPOT => 3-Hexenal + 12-Oxo-9(Z)-dodecenoic acid | cytoplasm | - | LOC100191548 [GRMZM2G177412] and LOC103626130 [GRMZM2G107402] and LOC100191548 [GRMZM2G177412] | -
rxn07677 | ATP + CoA + 8-[(1R,2R)-3-Oxo-2-{(Z)-pent-2-enyl}cyclopentyl]octanoate => Diphosphate + AMP + H+ + OPC8-CoA | cytoplasm | - | LOC100285733 [GRMZM2G052666] | -
rxn07678 | FAD + OPC8-CoA => FADH2 + trans-2-Enoyl-OPC8-CoA | cytoplasm | - | GRMZM2G076673 | -
rxn07679 | H2O + trans-2-Enoyl-OPC8-CoA => 3-Hydroxy-OPC8-CoA | cytoplasm | - | LOC100273566 [GRMZM2G024482] | -
rxn07680 | NAD+ + 3-Hydroxy-OPC8-CoA => NADH + H+ + 3-Oxo-OPC8-CoA | cytoplasm | - | LOC100192936 [GRMZM2G146885] | -
rxn07681 | CoA + 3-Oxo-OPC8-CoA => Acetyl-CoA + OPC6-CoA | cytoplasm | - | (LOC100285945 [GRMZM2G132903] and LOC100285945 [GRMZM2G132903]) or LOC100283153 [GRMZM2G033491] or LOC100284299 [GRMZM2G094655] | -
rxn07682 | FAD + OPC6-CoA => FADH2 + trans-2-Enoyl-OPC6-CoA | cytoplasm | - | LOC100281617 [GRMZM2G702490] | -
rxn07683 | H2O + trans-2-Enoyl-OPC6-CoA => 3-Hydroxy-OPC6-CoA | cytoplasm | - | LOC100383422 [GRMZM2G003875] | -
rxn07684 | NAD+ + 3-Hydroxy-OPC6-CoA => NADH + H+ + 3-Oxo-OPC6-CoA | cytoplasm | - | LOC100284775 [GRMZM2G322186] | -
rxn07685 | CoA + 3-Oxo-OPC6-CoA => Acetyl-CoA + OPC4-CoA | cytoplasm | - | - | -
rxn07686 | FAD + OPC4-CoA => FADH2 + trans-2-Enoyl-OPC4-CoA | cytoplasm | - | - | -
rxn07687 | H2O + trans-2-Enoyl-OPC4-CoA => 3-Hydroxy-OPC4-CoA | cytoplasm | - | GRMZM2G042269 | -
rxn07688 | NAD+ + 3-Hydroxy-OPC4-CoA => NADH + H+ + 3-Oxo-OPC4-CoA | cytoplasm | - | LOC100284817 [GRMZM2G300801] | -
rxn07689 | CoA + 3-Oxo-OPC4-CoA => Acetyl-CoA + (+)-7-Isojasmonic acid CoA | cytoplasm | - | LOC100272355 [GRMZM2G423027] | -

Genes: LOC100282545, LOC100383478, LOC103651303, LOC100192850, GRMZM2G025031, GRMZM2G377609, GRMZM2G046468, LOC542592, LOC100282748, LOC103635008, LOC100279909, LOC103648573, LOC100502333, LOC100382372, LOC100217040, GRMZM2G043762, LOC100191548, LOC103626130, LOC100285733, GRMZM2G076673, LOC100273566, LOC100192936, LOC100285945, LOC100283153, LOC100284299, LOC100281617, LOC100383422, LOC100284775, GRMZM2G042269, LOC100284817, LOC100272355